Target: hsa-miR-345
Organism: Homo sapiens
Identifier: MIMAT0000772

Regulation collected from pathway and interaction resources:
MYCN (N-myc proto-oncogene protein) represses transcription of hsa-miR-345 [TransmiR; PMID 27167114]